Amino sugar and nucleotide sugar metabolism; rn01110 Biosynthesis of secondary metabolites in Acinetobacter baumannii ATCC 19606 = CIP 70.34 = JCM 6841
Subsystem of Curated model of A. baumannii ATCC 19606 (BioModels MODEL2406250008), a genome-scale metabolic model of Acinetobacter baumannii ATCC 19606 = CIP 70.34 = JCM 6841. It holds 1 reaction and 1 gene.

1. beta-D-glucosaminide glucosaminohydrolase (R01966), EC 3.2.1.165
   D-Glucosaminide + H2O -> 100 D-Glucosamine  (cytoplasm)
   Genes: PROKKA_00026